Silver Nitrate
Mus musculus, Comparative Toxicogenomics Database, MeSH D012835

Silver Nitrate results in decreased expression of protein:
- Dlg4, Map2, Ppargc1a (PMID 35697184)

Silver Nitrate results in increased expression of protein:
- Pink1, Syp (PMID 35697184)
- Il1b (PMID 25527144)

Silver Nitrate results in increased phosphorylation of protein:
- Mapk1, Mapk3 (PMID 27624343)

Silver Nitrate results in increased expression of mRNA:
- Mt1, Mt2 (PMID 27624343)

Silver Nitrate results in decreased activity of protein:
- Fbl (PMID 19077085)

Interactions in context:
- CD28 protein affects the reaction [Silver Nitrate results in decreased activity of FBL protein] (PMID 19077085)
- CD28 protein affects the susceptibility to Silver Nitrate (PMID 19077085)
- IFNG protein affects the reaction [Silver Nitrate results in decreased activity of FBL protein] (PMID 19077085)
- IL4 protein affects the reaction [Silver Nitrate results in decreased activity of FBL protein] (PMID 19077085)
- IL6 protein affects the reaction [Silver Nitrate results in decreased activity of FBL protein] (PMID 19077085)
- IFNG protein affects the susceptibility to Silver Nitrate (PMID 19077085)
- IL4 protein affects the susceptibility to Silver Nitrate (PMID 19077085)
- IL6 protein affects the susceptibility to Silver Nitrate (PMID 19077085)

Effects on cell and tissue processes:
- AM 251 inhibits the reaction [delta-8-tetrahydrocannabinol inhibits the reaction [[Silver Nitrate results in increased susceptibility to Capsaicin] which results in increased behavioral response to chemical pain]], in Cornea (PMID 29450258)
- Cannabidiol inhibits the reaction [[Silver Nitrate results in increased susceptibility to Capsaicin] which results in increased behavioral response to chemical pain], in Cornea (PMID 29450258)
- CNR2 protein affects the reaction [HU 308 inhibits the reaction [[Silver Nitrate results in increased susceptibility to Capsaicin] which results in increased behavioral response to chemical pain]], in Cornea (PMID 29450258)
- delta-8-tetrahydrocannabinol inhibits the reaction [[Silver Nitrate results in increased susceptibility to Capsaicin] which results in increased behavioral response to chemical pain], in Cornea (PMID 29450258)
- HU 308 inhibits the reaction [[Silver Nitrate results in increased susceptibility to Capsaicin] which results in increased behavioral response to chemical pain], in Cornea (PMID 29450258)
- N-(2-(4-(2-methoxyphenyl)-1-piperazinyl)ethyl)-N-(2-pyridinyl)cyclohexanecarboxamide analog inhibits the reaction [Cannabidiol inhibits the reaction [[Silver Nitrate results in increased susceptibility to Capsaicin] which results in increased behavioral response to chemical pain]], in Cornea (PMID 29450258)
- [Silver Nitrate results in increased susceptibility to Capsaicin] which results in increased behavioral response to chemical pain, in Cornea (PMID 29450258)
- [Buthionine Sulfoximine co-treated with Silver Nitrate] results in increased cell death, in Lung, Macrophages, Cell Line (PMID 27624343)
- Silver Nitrate results in increased cell death, in Lung, Macrophages, Cell Line (PMID 27624343)
- Silver Nitrate results in decreased cell population proliferation, in Macrophages, Cell Line (PMID 25527144)
- [Silver Nitrate results in increased uptake of Silver] which results in increased cellular response to silver ion, in Hippocampus (PMID 35697184)
- Silver Nitrate results in decreased glutathione biosynthetic process, in Lung, Macrophages, Cell Line (PMID 27624343)
- Silver Nitrate results in increased negative regulation of mitochondrial membrane potential, in Lung (PMID 32367270)
- AM 251 inhibits the reaction [delta-8-tetrahydrocannabinol inhibits the reaction [[Silver Nitrate results in increased susceptibility to Capsaicin] which results in increased neutrophil migration]], in Cornea (PMID 29450258)
- Cannabidiol inhibits the reaction [[Silver Nitrate results in increased susceptibility to Capsaicin] which results in increased neutrophil migration], in Cornea (PMID 29450258)
- CNR2 protein affects the reaction [HU 308 inhibits the reaction [[Silver Nitrate results in increased susceptibility to Capsaicin] which results in increased neutrophil migration]], in Cornea (PMID 29450258)
- delta-8-tetrahydrocannabinol inhibits the reaction [[Silver Nitrate results in increased susceptibility to Capsaicin] which results in increased neutrophil migration], in Cornea (PMID 29450258)
- HU 308 inhibits the reaction [[Silver Nitrate results in increased susceptibility to Capsaicin] which results in increased neutrophil migration], in Cornea (PMID 29450258)
- N-(2-(4-(2-methoxyphenyl)-1-piperazinyl)ethyl)-N-(2-pyridinyl)cyclohexanecarboxamide analog inhibits the reaction [Cannabidiol inhibits the reaction [[Silver Nitrate results in increased susceptibility to Capsaicin] which results in increased neutrophil migration]], in Cornea (PMID 29450258)
- Silver Nitrate results in increased neutrophil migration, in Pulmonary Alveoli (PMID 25527144)
- [Silver Nitrate results in increased susceptibility to Capsaicin] which results in increased neutrophil migration, in Cornea (PMID 29450258)
- Ouabain inhibits the reaction [Silver Nitrate results in increased positive regulation of cytolysis], in Lung (PMID 32367270)
- Silver Nitrate results in increased positive regulation of cytolysis, in Lung (PMID 32367270)
- [Silver Nitrate results in increased positive regulation of cytolysis] which results in increased positive regulation of neutrophil chemotaxis, in Lung (PMID 32367270)
- Silver Nitrate results in increased positive regulation of mitochondrial membrane permeability, in Lung (PMID 32367270)
- Silver Nitrate results in increased positive regulation of necrotic cell death, in Lung (PMID 32367270)
- Silver Nitrate results in increased positive regulation of neutrophil chemotaxis, in Lung (PMID 32367270)
- Silver Nitrate results in increased positive regulation of neutrophil migration, in Back (PMID 35963315)
